# hsa-miR-6504-3p

Organism: Mus musculus
Source: miRTarBase
Content: experimentally tested microRNA to target interactions; genes are those of the organism named

Weak evidence from HITS-CLIP聽, PMID 24038734 (1):
- Fam120c (family with sequence similarity 120, member C)
